ModE regulon
Burkholderia mallei ATCC 23344, RegPrecise 3

Biological process: Molybdenum homeostasis
Effector: Molybdate
Regulator family: ModE
Regulator locus tag: BMAA0294
Regulog: ModE - Burkholderia
Regulator type: Transcription factor
Regulation mode: repressor (activator)
Size: 3 genes in 1 operons
Method: comparative genomics reconstruction; positions are relative to the first gene's start codon

Regulated operons:
Operon modA-modB-modC
  Site: CGTTATAACCTCGCGTATATTACG at -58 (score 5.7)
  modA (BMAA0299): Molybdate ABC transporter, substrate-binding protein
  modB (BMAA0298): Molybdate ABC transporter, permease protein
  modC (BMAA0297): Molybdate ABC transporter, ATP-binding protein
